iEcSMS35_1347: Tyrosine, Tryptophan, and Phenylalanine Metabolism
Organism: Escherichia coli SMS-3-5
23 reactions and 24 genes.

1. 3-deoxy-D-arabino-heptulosonate 7-phosphate synthetase (DDPA), EC 2.5.1.54
   D-Erythrose 4-phosphate + H2O + Phosphoenolpyruvate → 2-Dehydro-3-deoxy-D-arabino-heptonate 7-phosphate + Phosphate  (cytosol)
   Genes: aroF or aroG or aroH

2. 3-dehydroquinate synthase (DHQS), EC 4.2.3.4
   2-Dehydro-3-deoxy-D-arabino-heptonate 7-phosphate → 3-Dehydroquinate + Phosphate  (cytosol)
   Genes: aroB

3. 3-dehydroquinate dehydratase, irreversible (DHQTi), EC 4.2.1.10
   3-Dehydroquinate → 3-Dehydroshikimate + H2O  (cytosol)
   Genes: aroD

4. Shikimate dehydrogenase (SHK3Dr), EC 1.1.1.25, 1.1.1.282
   3-Dehydroshikimate + H+ + NADPH ⇌ NADP+ + Shikimate  (cytosol)
   Genes: EcSMS35_1504 or aroE

5. Shikimate kinase (SHKK), EC 2.7.1.71
   ATP + Shikimate → ADP + H+ + Shikimate 5-phosphate  (cytosol)
   Genes: aroK or aroL

6. 3-phosphoshikimate 1-carboxyvinyltransferase (PSCVT), EC 2.5.1.19
   Phosphoenolpyruvate + Shikimate 5-phosphate ⇌ 5-O-(1-Carboxyvinyl)-3-phosphoshikimate + Phosphate  (cytosol)
   Genes: aroA

7. Chorismate synthase (CHORS), EC 4.2.3.5
   5-O-(1-Carboxyvinyl)-3-phosphoshikimate → Chorismate + Phosphate  (cytosol)
   Genes: aroC

8. Anthranilate synthase (ANS), EC 4.1.3.27
   Chorismate + L-Glutamine → Anthranilate + L-Glutamate + H+ + Pyruvate  (cytosol)
   Genes: trpD and trpE

9. Acetyl-CoA:anthranilate acetyltransferase (ACANTHAT)
   Acetyl-CoA + Anthranilate → N-Acetylanthranilate + CoA  (cytosol)
   Genes: EcSMS35_1711

10. Anthranilate phosphoribosyltransferase (ANPRT), EC 2.4.2.18
   Anthranilate + 5-Phospho-alpha-D-ribose 1-diphosphate → Diphosphate + N-(5-Phospho-D-ribosyl)anthranilate  (cytosol)
   Genes: trpD

11. Phosphoribosylanthranilate isomerase (irreversible) (PRAIi), EC 5.3.1.24
   N-(5-Phospho-D-ribosyl)anthranilate → 1-(2-Carboxyphenylamino)-1-deoxy-D-ribulose 5-phosphate  (cytosol)
   Genes: trpC

12. Indole-3-glycerol-phosphate synthase (IGPS), EC 4.1.1.48
   1-(2-Carboxyphenylamino)-1-deoxy-D-ribulose 5-phosphate + H+ → C'-(3-Indolyl)-glycerol 3-phosphate + CO2 + H2O  (cytosol)
   Genes: trpC

13. Tryptophan synthase (indoleglycerol phosphate) (TRPS1), EC 4.2.1.20
   C'-(3-Indolyl)-glycerol 3-phosphate + L-Serine → Glyceraldehyde 3-phosphate + H2O + L-Tryptophan  (cytosol)
   Genes: trpA and trpB

14. Tryptophanase (L-tryptophan) (TRPAS2), EC 4.1.99.1
   H2O + L-Tryptophan ⇌ Indole + Ammonium + Pyruvate  (cytosol)
   Genes: tnaA

15. Tryptophan synthase (indole) (TRPS2), EC 4.2.1.122, 4.2.1.20
   Indole + L-Serine → H2O + L-Tryptophan  (cytosol)
   Genes: trpA and trpB

16. Tryptophan synthase (indoleglycerol phosphate) (TRPS3), EC 4.1.2.8, 4.2.1.20
   C'-(3-Indolyl)-glycerol 3-phosphate → Glyceraldehyde 3-phosphate + Indole  (cytosol)
   Genes: trpA and trpB

17. Tyrosine transaminase (TYRTA), EC 2.6.1.57, 2.6.1.5, 2.6.1.9, 2.6.1.1
   2-Oxoglutarate + L-Tyrosine ⇌ 3-(4-Hydroxyphenyl)pyruvate + L-Glutamate  (cytosol)
   Genes: tyrB or aspC

18. Phenylalanine transaminase (PHETA1), EC 2.6.1.57, 2.6.1.5, 2.6.1.9, 2.6.1.1
   2-Oxoglutarate + L-Phenylalanine ⇌ L-Glutamate + Phenylpyruvate  (cytosol)
   Genes: tyrB or aspC or ilvE

19. Chorismate mutase (CHORM), EC 5.4.99.5
   Chorismate → Prephenate  (cytosol)
   Genes: pheA or tyrA

20. Prephenate dehydrogenase (PPND), EC 1.3.1.12
   NAD+ + Prephenate → 3-(4-Hydroxyphenyl)pyruvate + CO2 + NADH  (cytosol)
   Genes: tyrA

21. Prephenate dehydratase (PPNDH), EC 4.2.1.91, 4.2.1.51
   H+ + Prephenate → CO2 + H2O + Phenylpyruvate  (cytosol)
   Genes: pheA

22. Quinate dehydrogenase (QUINDH), EC 1.1.1.24, 1.1.1.282
   NAD+ + Quinate ⇌ 3-Dehydroquinate + 2 H+ + NADH  (cytosol)
   Genes: EcSMS35_1504

23. Phospho-L-tyrosine phosphatase (periplasmic) (TYRPpp)
   H2O + Phosphotyrosine → Phosphate + L-Tyrosine  (periplasm)
   Genes: aphA

Genes: EcSMS35_1711, trpD, trpE, pheA, tyrA, aroC, aroF, aroG, aroH, aroB, aroD, trpC, aroA, EcSMS35_1504, aroE, aroK, aroL, tnaA, trpA, trpB, aphA, tyrB, aspC, ilvE